Pathway figure: Significantly altered metabolites in the nitrogen metabolic pathway in sedentary and exercise trained hearts ± ischemia reperfusion injury
Paper: Untargeted metabolomics analysis of ischemia–reperfusion-injured hearts ex vivo from sedentary and exercise-trained rats. Traci L. Parry, et al. Metabolomics. 2018 Jan;14(1):8. PMC6086497, Fig. 3
Possible Homo sapiens genes, matched automatically to the figure's text: NOVA2

Caption: Significantly altered metabolites in the nitrogen metabolic pathway in sedentary and exercise trained hearts ± ischemia reperfusion injury. Peak values of a hisitine, b glutamine, c glutamic acid, and d glycine from rat hearts after sedentary, exercise trained, sedentary ischemia reperfusion injury, and exercise trained reperfusion injury. An ANOVA was run to determine significance, followed by a post-hoc Fisher’s least significant difference (LSD) multiple comparison between groups. N = 10 biological replicates/group. *p < 0.05 versus to I/R, **p < 0.05 versus exercise, #p < 0.05 versus exercise I/R. Data is presented as the mean ± SEM
